Bcl11b: innate immunity interactions
Curated in InnateDB. Organism: Mus musculus.

Bcl11b interacts with Ahr (physical association; Bcl11b dna, Ahr dna). chromatin immunoprecipitation assay, PMID 26231117
Bcl11b interacts with Batf (physical association; Bcl11b dna). electrophoretic mobility supershift assay, epithelial cell, embryonic kidney cell line, PMID 22983707
Bcl11b interacts with EPSTI1 (physical association; Bcl11b dna, EPSTI1 dna). chromatin immunoprecipitation assay, epithelial cell, embryonic kidney cell line, PMID 24623795
Bcl11b interacts with Fosl2 (physical association; Bcl11b dna). electrophoretic mobility supershift assay, epithelial cell, embryonic kidney cell line, PMID 22983707
Bcl11b interacts with Gfi1 (physical association; Bcl11b dna, Gfi1 dna). chromatin immunoprecipitation assay, PMID 26231117
Bcl11b interacts with Irf4 (physical association; Bcl11b dna). electrophoretic mobility supershift assay, epithelial cell, embryonic kidney cell line, PMID 22983707
Bcl11b interacts with Jun (physical association; Bcl11b dna). electrophoretic mobility supershift assay, epithelial cell, embryonic kidney cell line, PMID 22983707
Bcl11b interacts with Junb (physical association; Bcl11b dna). electrophoretic mobility supershift assay, epithelial cell, embryonic kidney cell line, PMID 22983707
Bcl11b interacts with PARP12 (physical association; Bcl11b dna, PARP12 dna). chromatin immunoprecipitation assay, epithelial cell, embryonic kidney cell line, PMID 24623795
Neurod2 interacts with Bcl11b (physical association; Bcl11b dna). chromatin immunoprecipitation assay, embryonic brain, PMID 26341353